EC 2.3.2.13: protein-glutamine gamma-glutamyltransferase (BRENDA) (part 8 of 15)
Reaction: protein glutamine + alkylamine = protein N5-alkylglutamine + NH3

Di Sandro, A.; Del Duca, S.; Verderio, E.; Hargreaves, A.J.; Scarpellini, A.; Cai, G.; Cresti, M.; Faleri, C.; Iorio, R.A.; Hirose, S.; Furutani, Y.; Coutts, I.G.; Griffin, M.; Bonner, P.L.; Serafini-Fracassini, D. An extracellular transglutaminase is required for apple pollen tube growth (2010), Biochem. J., 429, 261-271.
Organisms: Malus domestica
Protein: cultivar Golden Delicious
Natural substrates and products: pollen cell-wall protein + histidine-tagged Xpr-green fluorescent protein -> ?; pollen cell-wall protein + N,N-dimethylcasein -> ?
Metals and ions: Ca2+ (dependent on)
Function: physiological function (the enzyme is involved in the apical growth of apple pollen tube)
Localisation: extracellular
Source tissue: pollen
Subunits: x * 70000, partially purified enzyme, SDS-PAGE
Molecular weight: 70000 Da (x * 70000, partially purified enzyme, SDS-PAGE)
Purification: partial purification by phenyl-Sepharose 6 column chromatography
Names used: TGase

Spolaore, B.; Raboni, S.; Ramos Molina, A.; Satwekar, A.; Damiano, N.; Fontana, A. Local unfolding is required for the site-specific protein modification by transglutaminase (2012), Biochemistry, 51, 8679-8689.
Organisms: Streptomyces mobaraensis
Natural substrates and products: protein-bound gamma-glutamine + alkylamine -> protein N5-alkylglutamine + NH3
Substrates and products: alpha-lactalbumin + carbobenzoxy-L-glutaminylglycine -> ?; alpha-lactalbumin + dansylcadaverine -> ?; apomyoglobin + carbobenzoxy-L-glutaminylglycine -> ?; apomyoglobin + dansylcadaverine -> ?; thermolysin(205-316) + carbobenzoxy-L-glutaminylglycine -> ?; thermolysin(205-316) + dansylcadaverine -> ?
Names used: TGase

Kloeck, C.; Jin, X.; Choi, K.; Khosla, C.; Madrid, P.B.; Spencer, A.; Raimundo, B.C.; Boardman, P.; Lanza, G.; Griffin, J.H. Acylideneoxoindoles: a new class of reversible inhibitors of human transglutaminase 2 (2011), Bioorg. Med. Chem. Lett., 21, 2692-2696.
Organisms: Homo sapiens
Natural substrates and products: Cbz-L-Gln-Gly + alkylamine -> ?
Metals and ions: Ca2+ (required)
Inhibitors (-): (3E)-1-benzyl-4-chloro-3-[2-oxo-2-(pyridin-3-yl)ethylidene]-1,3-dihydro-2H-indol-2-one; (3E)-3-(2-oxopropylidene)-6-(trifluoromethoxy)-1,3-dihydro-2H-indol-2-one; (3E)-3-[2-(3-aminophenyl)-2-oxoethylidene]-4-chloro-1,3-dihydro-2H-indol-2-one; (3E)-3-[2-(4-aminophenyl)-2-oxoethylidene]-4-chloro-1,3-dihydro-2H-indol-2-one; (3E)-3-[2-(5-bromopyridin-3-yl)-2-oxoethylidene]-4-chloro-1,3-dihydro-2H-indol-2-one; (3E)-3-[2-oxo-2-(pyridin-3-yl)ethylidene]-1,3-dihydro-2H-indol-2-one; (3E)-4-bromo-3-[2-oxo-2-(pyridin-3-yl)ethylidene]-1,3-dihydro-2H-indol-2-one; (3E)-4-chloro-1-(2-methylpropyl)-3-[2-oxo-2-(pyridin-3-yl)ethylidene]-1,3-dihydro-2H-indol-2-one; (3E)-4-chloro-1-(cyclohexylmethyl)-3-[2-oxo-2-(pyridin-3-yl)ethylidene]-1,3-dihydro-2H-indol-2-one; (3E)-4-chloro-1-methyl-3-[2-oxo-2-(pyridin-3-yl)ethylidene]-1,3-dihydro-2H-indol-2-one; (3E)-4-chloro-3-(2-oxo-2-phenylethylidene)-1,3-dihydro-2H-indol-2-one; (3E)-4-chloro-3-(2-oxopropylidene)-1,3-dihydro-2H-indol-2-one; (3E)-4-chloro-3-[2-(2-methoxyphenyl)-2-oxoethylidene]-1,3-dihydro-2H-indol-2-one; (3E)-4-chloro-3-[2-(3-chlorophenyl)-2-oxoethylidene]-1,3-dihydro-2H-indol-2-one; (3E)-4-chloro-3-[2-(3-methoxyphenyl)-2-oxoethylidene]-1,3-dihydro-2H-indol-2-one; (3E)-4-chloro-3-[2-(4-chlorophenyl)-2-oxoethylidene]-1,3-dihydro-2H-indol-2-one; (3E)-4-chloro-3-[2-(4-methoxyphenyl)-2-oxoethylidene]-1,3-dihydro-2H-indol-2-one; (3E)-4-chloro-3-[2-(6-methoxypyridin-3-yl)-2-oxoethylidene]-1,3-dihydro-2H-indol-2-one; (3E)-4-chloro-3-[2-oxo-2-(pyridin-2-yl)ethylidene]-1,3-dihydro-2H-indol-2-one; (3E)-4-chloro-3-[2-oxo-2-(pyridin-3-yl)ethylidene]-1,3-dihydro-2H-indol-2-one; (3E)-4-chloro-3-[2-oxo-2-(pyridin-3-yl)ethylidene]-1-(2-phenylethyl)-1,3-dihydro-2H-indol-2-one; (3E)-4-chloro-3-[2-oxo-2-(pyridin-3-yl)ethylidene]-1-(3-phenylpropyl)-1,3-dihydro-2H-indol-2-one; (3E)-4-chloro-3-[2-oxo-2-(pyridin-3-yl)ethylidene]-1-(propan-2-yl)-1,3-dihydro-2H-indol-2-one; (3E)-4-chloro-3-[2-oxo-2-(pyridin-3-yl)ethylidene]-1-phenyl-1,3-dihydro-2H-indol-2-one; (3E)-4-chloro-3-[2-oxo-2-(pyridin-4-yl)ethylidene]-1,3-dihydro-2H-indol-2-one; (3E)-5-bromo-3-[2-oxo-2-(pyridin-3-yl)ethylidene]-1,3-dihydro-2H-indol-2-one; (3E)-5-chloro-3-(2-oxopropylidene)-1,3-dihydro-2H-indol-2-one; (3E)-5-chloro-3-[2-oxo-2-(pyridin-3-yl)ethylidene]-1,3-dihydro-2H-indol-2-one; (3E)-5-methyl-3-[2-oxo-2-(pyridin-3-yl)ethylidene]-1,3-dihydro-2H-indol-2-one; (3E)-5-nitro-3-[2-oxo-2-(pyridin-3-yl)ethylidene]-1,3-dihydro-2H-indol-2-one; (3E)-6-bromo-3-[2-oxo-2-(pyridin-3-yl)ethylidene]-1,3-dihydro-2H-indol-2-one; (3E)-6-chloro-3-[2-oxo-2-(pyridin-3-yl)ethylidene]-1,3-dihydro-2H-indol-2-one; (3E)-6-fluoro-3-(2-oxopropylidene)-1,3-dihydro-2H-indol-2-one; (3E)-7-bromo-3-[2-oxo-2-(pyridin-3-yl)ethylidene]-1,3-dihydro-2H-indol-2-one; (3E)-7-chloro-3-(2-oxopropylidene)-1,3-dihydro-2H-indol-2-one; (3E)-7-chloro-3-[2-oxo-2-(pyridin-3-yl)ethylidene]-1,3-dihydro-2H-indol-2-one; 1,1'-methanediylbis(1H-indole-2,3-dione); 1,1'-[(2,5-dimethylbenzene-1,4-diyl)dimethanediyl]bis(1H-indole-2,3-dione); 1,1'-[(4,6-dimethylbenzene-1,3-diyl)dimethanediyl]bis(1H-indole-2,3-dione); 2-[(3E)-4-chloro-2-oxo-3-[2-oxo-2-(pyridin-3-yl)ethylidene]-2,3-dihydro-1H-indol-1-yl]-N,N-dimethylacetamide; 5,5'-methanediylbis(1H-indole-2,3-dione); 5,5'-oxybis(1H-indole-2,3-dione); 6,6'-oxybis(1H-indole-2,3-dione); ethyl [(3E)-4-chloro-2-oxo-3-[2-oxo-2-(pyridin-3-yl)ethylidene]-2,3-dihydro-1H-indol-1-yl]acetate; indirubin; isatin (weak, reversible inhibitor); isoindigotin; methyl 3-([(3E)-4-chloro-2-oxo-3-[2-oxo-2-(pyridin-3-yl)ethylidene]-2,3-dihydro-1H-indol-1-yl]methyl)benzoate; methyl 4-([(3E)-4-chloro-2-oxo-3-[2-oxo-2-(pyridin-3-yl)ethylidene]-2,3-dihydro-1H-indol-1-yl]methyl)benzoate; methyl ketone
Ki: 0.0004 mM for (3E)-4-bromo-3-[2-oxo-2-(pyridin-3-yl)ethylidene]-1,3-dihydro-2H-indol-2-one (pH and temperature not specified in the publication); 0.00041 mM for (3E)-1-benzyl-4-chloro-3-[2-oxo-2-(pyridin-3-yl)ethylidene]-1,3-dihydro-2H-indol-2-one (pH and temperature not specified in the publication); 0.0007 mM for (3E)-4-chloro-3-(2-oxopropylidene)-1,3-dihydro-2H-indol-2-one (pH and temperature not specified in the publication); 0.0009 mM for (3E)-5-chloro-3-(2-oxopropylidene)-1,3-dihydro-2H-indol-2-one (pH and temperature not specified in the publication); 0.003 mM for 5,5'-oxybis(1H-indole-2,3-dione) (pH and temperature not specified in the publication); 0.003 mM for (3E)-5-bromo-3-[2-oxo-2-(pyridin-3-yl)ethylidene]-1,3-dihydro-2H-indol-2-one (pH and temperature not specified in the publication); 0.0033 mM for (3E)-4-chloro-3-[2-oxo-2-(pyridin-3-yl)ethylidene]-1,3-dihydro-2H-indol-2-one (pH and temperature not specified in the publication); 0.004 mM for (3E)-4-chloro-1-methyl-3-[2-oxo-2-(pyridin-3-yl)ethylidene]-1,3-dihydro-2H-indol-2-one (pH and temperature not specified in the publication); 0.0053 mM for (3E)-6-chloro-3-[2-oxo-2-(pyridin-3-yl)ethylidene]-1,3-dihydro-2H-indol-2-one (pH and temperature not specified in the publication); 0.0054 mM for (3E)-6-fluoro-3-(2-oxopropylidene)-1,3-dihydro-2H-indol-2-one (pH and temperature not specified in the publication); 0.01 mM for methyl ketone (pH and temperature not specified in the publication); 0.01 mM for 1,1'-methanediylbis(1H-indole-2,3-dione) (pH and temperature not specified in the publication); 0.011 mM for 1,1'-[(4,6-dimethylbenzene-1,3-diyl)dimethanediyl]bis(1H-indole-2,3-dione) (pH and temperature not specified in the publication); 0.012 mM for (3E)-3-[2-oxo-2-(pyridin-3-yl)ethylidene]-1,3-dihydro-2H-indol-2-one (pH and temperature not specified in the publication); 0.015 mM for 5,5'-methanediylbis(1H-indole-2,3-dione) (pH and temperature not specified in the publication); 0.041 mM for isoindigotin (pH and temperature not specified in the publication)
IC50: 0.0007 mM for (3E)-4-chloro-3-[2-(3-chlorophenyl)-2-oxoethylidene]-1,3-dihydro-2H-indol-2-one (pH and temperature not specified in the publication); 0.0008 mM for (3E)-4-chloro-3-[2-(4-chlorophenyl)-2-oxoethylidene]-1,3-dihydro-2H-indol-2-one (pH and temperature not specified in the publication); 0.0008 mM for (3E)-4-chloro-3-[2-oxo-2-(pyridin-3-yl)ethylidene]-1-phenyl-1,3-dihydro-2H-indol-2-one (pH and temperature not specified in the publication); 0.0009 mM for (3E)-4-chloro-3-[2-oxo-2-(pyridin-3-yl)ethylidene]-1,3-dihydro-2H-indol-2-one (pH and temperature not specified in the publication); 0.0009 mM for (3E)-4-bromo-3-[2-oxo-2-(pyridin-3-yl)ethylidene]-1,3-dihydro-2H-indol-2-one (pH and temperature not specified in the publication); 0.0009 mM for (3E)-4-chloro-3-[2-(2-methoxyphenyl)-2-oxoethylidene]-1,3-dihydro-2H-indol-2-one (pH and temperature not specified in the publication); 0.001 mM for (3E)-4-chloro-3-[2-(3-methoxyphenyl)-2-oxoethylidene]-1,3-dihydro-2H-indol-2-one (pH and temperature not specified in the publication); 0.001 mM for (3E)-4-chloro-1-(2-methylpropyl)-3-[2-oxo-2-(pyridin-3-yl)ethylidene]-1,3-dihydro-2H-indol-2-one (pH and temperature not specified in the publication); 0.0011 mM for (3E)-4-chloro-3-[2-oxo-2-(pyridin-2-yl)ethylidene]-1,3-dihydro-2H-indol-2-one (pH and temperature not specified in the publication); 0.0011 mM for (3E)-4-chloro-3-[2-(4-methoxyphenyl)-2-oxoethylidene]-1,3-dihydro-2H-indol-2-one (pH and temperature not specified in the publication); 0.0011 mM for (3E)-3-[2-(4-aminophenyl)-2-oxoethylidene]-4-chloro-1,3-dihydro-2H-indol-2-one (pH and temperature not specified in the publication); 0.0011 mM for methyl 3-([(3E)-4-chloro-2-oxo-3-[2-oxo-2-(pyridin-3-yl)ethylidene]-2,3-dihydro-1H-indol-1-yl]methyl)benzoate (pH and temperature not specified in the publication); 0.0012 mM for (3E)-4-chloro-3-[2-oxo-2-(pyridin-4-yl)ethylidene]-1,3-dihydro-2H-indol-2-one (pH and temperature not specified in the publication); 0.0012 mM for methyl 4-([(3E)-4-chloro-2-oxo-3-[2-oxo-2-(pyridin-3-yl)ethylidene]-2,3-dihydro-1H-indol-1-yl]methyl)benzoate (pH and temperature not specified in the publication); 0.0013 mM for (3E)-4-chloro-3-[2-oxo-2-(pyridin-3-yl)ethylidene]-1-(3-phenylpropyl)-1,3-dihydro-2H-indol-2-one (pH and temperature not specified in the publication); 0.0014 mM for (3E)-3-[2-(5-bromopyridin-3-yl)-2-oxoethylidene]-4-chloro-1,3-dihydro-2H-indol-2-one (pH and temperature not specified in the publication); 0.0014 mM for (3E)-4-chloro-3-[2-(6-methoxypyridin-3-yl)-2-oxoethylidene]-1,3-dihydro-2H-indol-2-one (pH and temperature not specified in the publication); 0.0014 mM for (3E)-3-[2-(3-aminophenyl)-2-oxoethylidene]-4-chloro-1,3-dihydro-2H-indol-2-one (pH and temperature not specified in the publication); 0.0014 mM for (3E)-4-chloro-3-[2-oxo-2-(pyridin-3-yl)ethylidene]-1-(propan-2-yl)-1,3-dihydro-2H-indol-2-one (pH and temperature not specified in the publication); 0.0015 mM for (3E)-4-chloro-3-(2-oxopropylidene)-1,3-dihydro-2H-indol-2-one (pH and temperature not specified in the publication); 0.0015 mM for (3E)-1-benzyl-4-chloro-3-[2-oxo-2-(pyridin-3-yl)ethylidene]-1,3-dihydro-2H-indol-2-one (pH and temperature not specified in the publication); 0.0015 mM for (3E)-4-chloro-3-[2-oxo-2-(pyridin-3-yl)ethylidene]-1-(2-phenylethyl)-1,3-dihydro-2H-indol-2-one (pH and temperature not specified in the publication); 0.0015 mM for (3E)-6-bromo-3-[2-oxo-2-(pyridin-3-yl)ethylidene]-1,3-dihydro-2H-indol-2-one (pH and temperature not specified in the publication); 0.0018 mM for ethyl [(3E)-4-chloro-2-oxo-3-[2-oxo-2-(pyridin-3-yl)ethylidene]-2,3-dihydro-1H-indol-1-yl]acetate (pH and temperature not specified in the publication); 0.0021 mM for (3E)-6-chloro-3-[2-oxo-2-(pyridin-3-yl)ethylidene]-1,3-dihydro-2H-indol-2-one (pH and temperature not specified in the publication); 0.0021 mM for (3E)-4-chloro-1-(cyclohexylmethyl)-3-[2-oxo-2-(pyridin-3-yl)ethylidene]-1,3-dihydro-2H-indol-2-one (pH and temperature not specified in the publication)
IC50: 0.0028 mM for (3E)-4-chloro-3-(2-oxo-2-phenylethylidene)-1,3-dihydro-2H-indol-2-one (pH and temperature not specified in the publication); 0.0029 mM for (3E)-7-bromo-3-[2-oxo-2-(pyridin-3-yl)ethylidene]-1,3-dihydro-2H-indol-2-one (pH and temperature not specified in the publication); 0.0036 mM for (3E)-3-(2-oxopropylidene)-6-(trifluoromethoxy)-1,3-dihydro-2H-indol-2-one (pH and temperature not specified in the publication); 0.004 mM for (3E)-4-chloro-1-methyl-3-[2-oxo-2-(pyridin-3-yl)ethylidene]-1,3-dihydro-2H-indol-2-one (pH and temperature not specified in the publication); 0.0043 mM for (3E)-5-chloro-3-(2-oxopropylidene)-1,3-dihydro-2H-indol-2-one (pH and temperature not specified in the publication); 0.0047 mM for (3E)-7-chloro-3-(2-oxopropylidene)-1,3-dihydro-2H-indol-2-one (pH and temperature not specified in the publication); 0.0048 mM for (3E)-5-bromo-3-[2-oxo-2-(pyridin-3-yl)ethylidene]-1,3-dihydro-2H-indol-2-one (pH and temperature not specified in the publication); 0.0055 mM for 2-[(3E)-4-chloro-2-oxo-3-[2-oxo-2-(pyridin-3-yl)ethylidene]-2,3-dihydro-1H-indol-1-yl]-N,N-dimethylacetamide (pH and temperature not specified in the publication); 0.006 mM for (3E)-5-chloro-3-[2-oxo-2-(pyridin-3-yl)ethylidene]-1,3-dihydro-2H-indol-2-one (pH and temperature not specified in the publication); 0.0063 mM for (3E)-5-methyl-3-[2-oxo-2-(pyridin-3-yl)ethylidene]-1,3-dihydro-2H-indol-2-one (pH and temperature not specified in the publication); 0.0073 mM for (3E)-7-chloro-3-[2-oxo-2-(pyridin-3-yl)ethylidene]-1,3-dihydro-2H-indol-2-one (pH and temperature not specified in the publication); 0.0079 mM for (3E)-5-nitro-3-[2-oxo-2-(pyridin-3-yl)ethylidene]-1,3-dihydro-2H-indol-2-one (pH and temperature not specified in the publication); 0.008 mM for isoindigotin (pH and temperature not specified in the publication); 0.011 mM for methyl ketone (pH and temperature not specified in the publication); 0.011 mM for (3E)-6-fluoro-3-(2-oxopropylidene)-1,3-dihydro-2H-indol-2-one (pH and temperature not specified in the publication); 0.018 mM for 1,1'-methanediylbis(1H-indole-2,3-dione) (pH and temperature not specified in the publication); 0.022 mM for (3E)-3-[2-oxo-2-(pyridin-3-yl)ethylidene]-1,3-dihydro-2H-indol-2-one (pH and temperature not specified in the publication); 0.025 mM for 5,5'-oxybis(1H-indole-2,3-dione) (pH and temperature not specified in the publication); 0.03 mM for 5,5'-methanediylbis(1H-indole-2,3-dione) (pH and temperature not specified in the publication); 0.03-0.04 mM for 6,6'-oxybis(1H-indole-2,3-dione) (pH and temperature not specified in the publication); 0.04 mM for 1,1'-[(4,6-dimethylbenzene-1,3-diyl)dimethanediyl]bis(1H-indole-2,3-dione) (pH and temperature not specified in the publication); 0.1 mM for indirubin (IC50 above 0.1 mM, pH and temperature not specified in the publication); 0.25 mM for 1,1'-[(2,5-dimethylbenzene-1,4-diyl)dimethanediyl]bis(1H-indole-2,3-dione) (IC50 above 0.25 mM, pH and temperature not specified in the publication)
Names used: TG2; transglutaminase 2

Carvajal, P.; Gibert, J.; Campos, N.; Lopera, O.; Barbera, E.; Torne, J.M.; Santos, M. Activity of maize transglutaminase overexpressed in Escherichia coli inclusion bodies: an alternative to protein refolding (2011), Biotechnol. Prog., 27, 232-240.
Organisms: Zea mays
Natural substrates and products: N,N-dimethylcasein + putrescine -> ?; N-carbobenzoxy-L-glutaminylglycine + NH2OH -> L-glutamic acid-gamma-monohydroxamate + ? (specific high-affinity substrate); thylakoid protein + putrescine -> ? (the incorporation of putrescine by the recombinant protein are 100fold greater using light-grown than dark-grown thylakoid protein extracts)
Metals and ions: Ca2+ (required for activity)
Subunits: x * 65000, SDS-PAGE
Molecular weight: 65000 Da (x * 65000, SDS-PAGE)
Cloning: expressed in inclusion bodies of Escherichia coli BL21(DE3) cells
Renaturation: using 55 mM MES, 264 mM NaCl, 11 mM KCl, 0.055% (w/v) PEG 3350, 550 mM guanidine-HCl, 2.2 mM MgCl2, 2.2 mM CaCl2, and 440 mM sucrose
Names used: glutamine:amine gamma-glutamyl-transferase; TGase; transglutaminase

Wang, Y.; Ande, S.R.; Mishra, S. Phosphorylation of transglutaminase 2 (TG2) at serine-216 plays a role in TG2 mediated activation of nuclear factor-kappa B and in the downregulation of PTEN (2012), BMC Cancer, 12, 277.
Organisms: Homo sapiens, Mus musculus
Function: physiological function (phosphorylation of transglutaminase 2 at Ser216 plays a role in transglutaminase 2-mediated activation of nuclear factor-kappaB, Akt and in the downregulation of phosphatase and tensin homologue deleted on chromosome 10) [Mus musculus, Homo sapiens]
Source tissue: MCF-7 cell [Homo sapiens]; MEF cell [Mus musculus]; T-47D cell [Homo sapiens]
Post-translational modification: phosphoprotein (phosphorylation of transglutaminase 2 (TG2) at serine-216 plays a role in TG2 mediated activation of nuclear factor-kappa B and in the downregulation of phosphatase and tensin homologue deleted on chromosome 10) [Mus musculus, Homo sapiens]
Variants: S216A (the mutant lacks the S216 phosphorylation site) [Mus musculus, Homo sapiens]
Names used: TG2 [Mus musculus, Homo sapiens]; transglutaminase 2 [Mus musculus, Homo sapiens]

Boros, S.; Xi, Q.; Dimke, H.; van der Kemp, A.W.; Tudpor, K.; Verkaart, S.; Lee, K.P.; Bindels, R.J.; Hoenderop, J.G. Tissue transglutaminase inhibits the TRPV5-dependent calcium transport in an N-glycosylation-dependent manner (2012), Cell. Mol. Life Sci., 69, 981-992.
Organisms: Mus musculus
Metals and ions: Ca2+ (dependent on)
Inhibitors (-): cadaverine (complete inhibition at 0.15 mM)
Function: physiological function (the enzyme reduces the pore diameter and inhibits the activity of transient receptor potential vanilloid 5 in an N-glycosylation-dependent manner)
Source tissue: connecting tubule (the enzyme is secreted into the apical medium of polarized cultures of rabbit connecting tubule and cortical collecting duct cells); cortical collecting duct cell (the enzyme is detected in the apical medium of polarized cultures of rabbit connecting tubule and cortical collecting duct cells); urine (the enzyme is secreted into the pro-urine)
Subunits: x * 75000, SDS-PAGE
Molecular weight: 75000 Da (x * 75000, SDS-PAGE)
Thermal stability: 95 °C (the enzyme is inactive after 10 min at 95°C)
Names used: tissue transglutaminase; tTG

Stamnaes, J.; Pinkas, D.M.; Fleckenstein, B.; Khosla, C.; Sollid, L.M. Redox regulation of transglutaminase 2 activity (2010), J. Biol. Chem., 285, 25402-25409.
Organisms: Homo sapiens
Substrates and products: fibronectin-bound gamma-glutamine + 5-biotinamidopentylamine -> fibronectin N5-biotinamidopentylglutamine + NH3; Nalpha-benzyloxycarbonyl-L-Gln-Gly + alkylamine -> ?; PQPQLPYPQPQLPY-NH2 + 5-biotinamidopentylamine -> ?; QLQPFPQPQLPY + 5-biotinamidopentylamine -> ?
Metals and ions: Ca2+ (required for catalytic activity)
Inhibitors (-): GSSG (reversible inactivation, activity can be restored by treatment with dithiothreitol); N-acetyl-P(6-diazo-5-oxo-L-norleucine)LPF-NH2 (active-site inhibitor)
KM: 11.2 mM for Nalpha-benzyloxycarbonyl-L-Gln-Gly (wild type enzyme, in 1 M MOPS, 5 mM EDTA, and 50 mM 2-oxoglutarate (pH 7.2), 100 mM CaCl2, at 37°C); 11.5 mM for Nalpha-benzyloxycarbonyl-L-Gln-Gly (mutant enzyme C230A, in 1 M MOPS, 5 mM EDTA, and 50 mM 2-oxoglutarate (pH 7.2), 100 mM CaCl2, at 37°C); 30 mM for Nalpha-benzyloxycarbonyl-L-Gln-Gly (Km above 0.03 mM, mutant enzyme C370A, in 1 M MOPS, 5 mM EDTA, and 50 mM 2-oxoglutarate (pH 7.2), 100 mM CaCl2, at 37°C); 30 mM for Nalpha-benzyloxycarbonyl-L-Gln-Gly (Km above 0.03 mM, mutant enzyme C371A, in 1 M MOPS, 5 mM EDTA, and 50 mM 2-oxoglutarate (pH 7.2), 100 mM CaCl2, at 37°C)
kcat: 0.17 s-1 for Nalpha-benzyloxycarbonyl-L-Gln-Gly (mutant enzyme C230A, in 1 M MOPS, 5 mM EDTA, and 50 mM 2-oxoglutarate (pH 7.2), 100 mM CaCl2, at 37°C); 0.19 s-1 for Nalpha-benzyloxycarbonyl-L-Gln-Gly (wild type enzyme, in 1 M MOPS, 5 mM EDTA, and 50 mM 2-oxoglutarate (pH 7.2), 100 mM CaCl2, at 37°C)
kcat/KM: 0.00083 mM-1 s-1 for Nalpha-benzyloxycarbonyl-L-Gln-Gly (Km above 0.03 mM, mutant enzyme C371A, in 1 M MOPS, 5 mM EDTA, and 50 mM 2-oxoglutarate (pH 7.2), 100 mM CaCl2, at 37°C); 0.0055 mM-1 s-1 for Nalpha-benzyloxycarbonyl-L-Gln-Gly (Km above 0.03 mM, mutant enzyme C370A, in 1 M MOPS, 5 mM EDTA, and 50 mM 2-oxoglutarate (pH 7.2), 100 mM CaCl2, at 37°C); 0.015 mM-1 s-1 for Nalpha-benzyloxycarbonyl-L-Gln-Gly (mutant enzyme C230A, in 1 M MOPS, 5 mM EDTA, and 50 mM 2-oxoglutarate (pH 7.2), 100 mM CaCl2, at 37°C); 0.017 mM-1 s-1 for Nalpha-benzyloxycarbonyl-L-Gln-Gly (wild type enzyme, in 1 M MOPS, 5 mM EDTA, and 50 mM 2-oxoglutarate (pH 7.2), 100 mM CaCl2, at 37°C)
Localisation: extracellular
Variants: C230A (the mutant shows about wild type activity but is less susceptible to oxidation than the wild type enzyme); C277S (active-site mutant); C370A (the kcat/Km is 33% of the wild type enzyme); C371A (the kcat/Km is 5% of the wild type enzyme)
Oxidation stability: the enzyme is reversibly inactivated by oxidation
Cloning: expressed in Escherichia coli BL21(DE3) cells
Purification: Ni-NTA column chromatography
Names used: TG2; transglutaminase 2

Yang, M.T.; Chang, C.H.; Wang, J.M.; Wu, T.K.; Wang, Y.K.; Chang, C.Y.; Li, T.T. Crystal structure and inhibition studies of transglutaminase from Streptomyces mobaraense (2011), J. Biol. Chem., 286, 7301-7307.
Organisms: Streptomyces mobaraensis
Natural substrates and products: Nalpha-benzyloxycarbonyl-L-glutaminylglycine + hydroxylamine -> ?
Inhibitors (-): GLGQGETYR; SQAETQR; SQAETYR (noncompetitive inhibition); SYAETYR (noncompetitive inhibition)
IC50: 0.65 mM for SQAETYR (in 250 mM Tris acetate buffer (pH 8.0), at 37°C); 0.75 mM for SYAETYR (in 250 mM Tris acetate buffer (pH 8.0), at 37°C)
KM: 52.66 mM for Nalpha-benzyloxycarbonyl-L-glutaminylglycine (in 250 mM Tris acetate buffer (pH 8.0), at 37°C)
kcat: 35.48 s-1 for Nalpha-benzyloxycarbonyl-L-glutaminylglycine (in 250 mM Tris acetate buffer (pH 8.0), at 37°C)
kcat/KM: 0.67 mM-1 s-1 for Nalpha-benzyloxycarbonyl-L-glutaminylglycine (in 250 mM Tris acetate buffer (pH 8.0), at 37°C)
Variants: D301A (the mutation drastically reduces the catalytic activity of the enzyme)
Crystal structure: hanging drop vapor diffusion method, using 30% (w/v) PEG 8000, 50 mM NaCl, 1 mM EDTA, 1 mM 2-mercaptoethanol, 0.01% (w/v) NaN3, 100 mM cacodylic acid (pH 5.0), and 2% (v/v) glycerol
Cloning: expressed in Escherichia coli BL21(DE3) cells
Purification: Ni-NTA column chromatography
Names used: MTGase; TGase; transglutaminase

Wang, Z.; Collighan, R.J.; Pytel, K.; Rathbone, D.L.; Li, X.; Griffin, M. Characterization of heparin-binding site of tissue transglutaminase: its importance in cell surface targeting, matrix deposition, and cell signaling (2012), J. Biol. Chem., 287, 13063-13083.
Organisms: Cavia porcellus
Protein: Q7M0F8
Natural substrates and products: fibronectin-bound gamma-glutamine + alkylamine -> fibronectin N5-alkylglutamine + NH3
Metals and ions: Ca2+ (dependent on)
Inhibitors (-): R281 (irreversible inhibitor); R283 (irreversible inhibitor)
Localisation: extracellular (heparin sulfate binding is required for extracellular matrix localization of the enzyme)
Source tissue: liver
Variants: C277S (the mutant binds to heparin with about wild type affinity); D94A/D97A (the mutant is found at comparable levels on the cell surface with that shown for the wild type enzyme); K205A/R209A (the mutant shows increased activity in NIH 3T3 and HEK-293/T17 cell lysates compared to the wild type enzyme); K60A/R601A/K602A (the mutant shows reduced activity in NIH 3T3 cell lysates and increased activity in HEK-293/T17 cell lysates compared to the wild type enzyme); the TG2DELTA1-15 mutant is not detectable within the extracellular matrix
Cloning: expressed in HEK-293T/17, NIH-3T3, CHO-K1, and opossum kidney cells
Purification: heparin Sepharose column chromatography
Names used: TG2; tissue transglutaminase

Zhang, L.; Zhang, L.; Yi, H.; Du, M.; Ma, C.; Han, X.; Feng, Z.; Jiao, Y.; Zhang, Y. Enzymatic characterization of transglutaminase from Streptomyces mobaraensis DSM 40587 in high salt and effect of enzymatic cross-linking of yak milk proteins on functional properties of stirred yogurt (2012), J. Dairy Sci., 95, 3559-3568.
Organisms: Streptomyces mobaraensis, Streptomyces mobaraensis DSM 40587
Natural substrates and products: N-carboxybenzoyl-L-glutaminylglycine + alkylamine -> ? [Streptomyces mobaraensis, Streptomyces mobaraensis DSM 40587]
Metals and ions: the enzyme is not affected by Ca2+, Ba2+, K+, or Na+ [Streptomyces mobaraensis]
Inhibitors (-): Cu2+ (strong inhibition) [Streptomyces mobaraensis]; Fe2+ (slight inhibition) [Streptomyces mobaraensis]; Mg2+ (slight inhibition) [Streptomyces mobaraensis]; Mn2+ (slight inhibition) [Streptomyces mobaraensis]; Zn2+ (strong inhibition) [Streptomyces mobaraensis]
KM: 40.47 mM for N-carboxybenzoyl-L-glutaminylglycine (at pH 6.0 and 55°C) [Streptomyces mobaraensis]
pH optimum: 6 [Streptomyces mobaraensis]
Temperature optimum: 55 °C [Streptomyces mobaraensis]
pH stability: 5-9 (the enzyme is stable within a pH range from 5.0 to 10.0 at 4°C for 12 h and within a pH range from 5.0 to 9.0 at 37°C for 30 min) [Streptomyces mobaraensis]
Thermal stability: 50 °C (the enzyme is not stable above 50°C) [Streptomyces mobaraensis]
Application: food industry (enzyme-catalyzed cross-linking is effective in improving functional properties of stirred yak yoghurt (treated yoghurt produces a strong acid gel, higher consistency, cohesiveness, index of viscosity, and creamier mouth feel than the untreated product). Furtermore, enzyme-treated yak yoghurt presents lower wet yak hair or sweat odor, or both.) [Streptomyces mobaraensis]
Names used: TGase [Streptomyces mobaraensis]; transglutaminase [Streptomyces mobaraensis]

Prime, M.E.; Andersen, O.A.; Barker, J.J.; Brooks, M.A.; Cheng, R.K.; Toogood-Johnson, I.; Courtney, S.M.; Brookfield, F.A.; Yarnold, C.J.; Marston, R.W.; Johnson, P.D.; Johnsen, S.F.; Palfrey, J.J.; Vaidya, D.; Erfan, S.; Ichihara, O.; Felicetti, B.; Palan, S.; Pedret-Dunn, A.; Schaertl, S.; Sternberger, I. Discovery and structure-activity relationship of potent and selective covalent inhibitors of transglutaminase 2 for Huntingtons disease (2012), J. Med. Chem., 55, 1021-1046.
Organisms: Homo sapiens
Protein: TGM2 (P21980)
Natural substrates and products: N,N-dimethylated casein-bound gamma-glutamine + dansyl-labeled amine nucleophile -> ?
Metals and ions: Ca2+ (dependent on)
Inhibitors (-): (5-bromothiophen-2-yl)(4-methyl-1H-pyrazol-1-yl)methanone; 1-acetyl-L-prolyl-6-imino-5-oxo-L-norleucyl-L-leucyl-L-prolyl-L-phenylalaninamide; 1-ethyl-3-(4-methoxyphenyl)-6-methylpyrimido[5,4-e][1,2,4]triazine-5,7(1H,6H)-dione; 3-(4-acryloylaminobenzenesulfonylamino)-(R)-pyrrolidine-1-carboxylic acid benzyl ester; 3-(4-acryloylaminobenzenesulfonylamino)-(S)-pyrrolidine-1-carboxylic acid benzyl ester; 3-[benzyl(tert-butyl)amino]-1-(5-bromothiophen-2-yl)propan-1-one; 4-(2-acryloylaminopyrimidine-5-sulfonyl)piperazine-1-carboxylic acid benzyl ester; 4-(2-acryloylaminopyrimidine-5-sulfonyl)piperazine-1-carboxylic acid tert-butyl ester; 4-(3-acryloylaminobenzenesulfonyl)piperazine-1-carboxylicacid benzyl ester; 4-(4-acryloylamino-2-chlorobenzenesulfonyl)piperazine-1-carboxylic acid tert-butyl ester; 4-(4-acryloylamino-2-fluorobenzenesulfonyl)piperazine-1-carboxylic acid tert-butyl ester; 4-(4-acryloylamino-2-methoxybenzenesulfonyl)piperazine-1-carboxylic acid tert-butyl ester; 4-(4-acryloylamino-2-methylbenzenesulfonyl)piperazine-1-carboxylic acid tert-butyl ester; 4-(4-acryloylamino-2-trifluoromethylbenzenesulfonyl)-piperazine-1-carboxylic acid benzyl ester; 4-(4-acryloylamino-3-fluorobenzenesulfonyl)piperazine-1-carboxylic acid benzyl ester; 4-(4-acryloylaminobenzenesulfonyl)piperazine-1-carboxylic acid 2-chlorobenzyl ester; 4-(4-acryloylaminobenzenesulfonyl)piperazine-1-carboxylic acid 2-methylbenzyl ester; 4-(4-acryloylaminobenzenesulfonyl)piperazine-1-carboxylic acid 2-trifluoromethylbenzyl ester; 4-(4-acryloylaminobenzenesulfonyl)piperazine-1-carboxylic acid 3,5-difluorobenzyl ester; 4-(4-acryloylaminobenzenesulfonyl)piperazine-1-carboxylic acid benzyl ester; 4-(4-acryloylaminobenzenesulfonyl)piperazine-1-carboxylic acid cyclopentyl ester; 4-(4-acryloylaminobenzenesulfonyl)piperazine-1-carboxylic acid methyl ester; 4-(4-acryloylaminobenzenesulfonyl)piperazine-1-carboxylic acid naphthalen-1-ylmethyl ester; 4-(4-acryloylaminobenzenesulfonyl)piperazine-1-carboxylic acid naphthalen-2-ylmethyl ester; 4-(4-acryloylaminobenzenesulfonyl)piperazine-1-carboxylic acid tert-butyl ester; 4-(4-acryloylaminobenzenesulfonyl)piperazine-1-carboxylicacid 2,3-difluorobenzyl ester; 4-(4-acryloylaminobenzenesulfonyl)piperazine-1-carboxylicacid 4-fluorobenzyl ester; 4-(4-acryloylaminobenzenesulfonyl)piperazine-1-carboxylicacid ethyl ester; 4-(4-acryloylaminobenzenesulfonyl)[1,4]diazepane-1-carboxylicacid benzyl ester; 4-(4-acryloylaminobenzenesulfonylamino)piperidine-1-carboxylic acid benzyl ester; 4-(4-but-2-enoylaminobenzenesulfonyl)piperazine-1-carboxylic acid tert-butyl ester; 4-(4-cyanobenzenesulfonyl)piperazine-1-carboxylic acid tert-butyl ester; 4-(6-acryloylaminopyridine-3-sulfonyl)piperazine-1-carboxylic acid benzyl ester; 4-(6-acryloylaminopyridine-3-sulfonyl)piperazine-1-carboxylic acid tert-butyl ester; 4-[(4-acryloylaminobenzenesulfonylamino)methyl]-piperidine-1-carboxylic acid benzyl ester; 4-[4-(1-oxobut-2-ynylamino)benzenesulfonyl]piperazine-1-carboxylic acid tert-butyl ester; 4-[4-(2-cyanoacetylamino)benzenesulfonyl]piperazine-1-carboxylic acid tert-butyl ester; 4-[4-(2-ethoxycarbonylvinyl)benzenesulfonyl]piperazine-1-carboxylic acid benzyl ester; 4-[4-(2-fluoroacryloylamino)benzenesulfonyl]piperazine-1-carboxylic acid tert-butyl ester; 4-[4-(2-methylacryloylamino)benzenesulfonyl]piperazine-1-carboxylic acid tert-butyl ester; 4-[4-(2-methylbut-2-enoylamino)benzenesulfonyl]-piperazine-1-carboxylic acid tert-butyl ester; 4-[4-(2-oxopropionylamino)benzenesulfonyl]piperazine-1-carboxylic acid tert-butyl ester; 4-[4-(3-(E)-chloroacryloylamino)benzenesulfonyl]-piperazine-1-carboxylic acid tert-butyl ester; 4-[4-(3-(Z)-chloroacryloylamino)benzenesulfonyl]-piperazine-1-carboxylic acid tert-butyl ester; 4-[4-(3-cyanomethylureido)benzenesulfonyl]piperazine-1-carboxylic acid tert-butyl ester; 4-[4-(3-diazo-2-oxopropyl)benzenesulfonyl]piperazine-1-carboxylic acid benzyl ester; 4-[4-(3-ethoxycarbonylallyl)benzenesulfonyl]piperazine-1-carboxylic acid benzyl ester
Inhibitors (-): 4-[4-(4,4,4-trifluoro-3-methylbut-2-enoylamino)-benzenesulfonyl]piperazine-1-carboxylic acid tert-butyl ester; 4-[4-(4,4,4-trifluorobut-2-enoylamino)benzenesulfonyl]-piperazine-1-carboxylic acid tert-butyl ester; 4-[4-(4-diazo-3-oxobutyl)benzenesulfonyl]piperazine-1-carboxylic acid benzyl ester; 4-[4-(acryloylmethyl-amino)benzenesulfonyl]piperazine-1-carboxylic acid tert-butyl ester; 4-[4-(cyanomethylcarbamoyl)benzenesulfonyl]piperazine-1-carboxylic acid tert-butyl ester; 4-[4-(ethoxycarbonylmethylamino)benzenesulfonyl]-piperazine-1-carboxylic acid tert-butyl ester; 4-[4-acryloylamino-3-(isobutylmethylamino)-benzenesulfonyl]piperazine-1-carboxylic acid benzyl ester; 5-(4-acryloylaminobenzenesulfonyl)-2,5-diazabicyclo-[2.2.1]heptane-2-carboxylic acid tert-butyl ester; 5-(4-acryloylaminobenzenesulfonyl)hexahydropyrrolo[3,4-c]pyrrole-2-carboxylic acid benzyl ester; ethenesulfonic acid (4-bromophenyl)amide; LDN-27219; N-(2-bromophenyl)acrylamide; N-(3-bromophenyl)acrylamide; N-(4-bromobenzyl)acrylamide; N-(4-bromophenyl)acrylamide; N-(4-bromophenyl)propionamide; N-(4-fluorophenyl)acrylamide; N-(4-[4-[2-(2-phenoxyphenyl)acetyl]piperazine-1-sulfonyl]-phenyl)acrylamide; N-(4-[4-[2-(3-phenoxyphenyl)acetyl]piperazine-1-sulfonyl]-phenyl)acrylamide; N-(4-[4-[2-(4-phenoxyphenyl)acetyl]piperazine-1-sulfonyl]- phenyl)acrylamide; N-(4-[4-[2-(4-phenoxyphenyl)acetyl]piperazine-1-sulfonyl]-phenyl)acrylamide; N-phenylacrylamide; N-[4-(4-cyclopentanecarbonylpiperazine-1-sulfonyl)-phenyl]acrylamide; N-[4-(4-cyclopropanecarbonylpiperazine-1-sulfonyl)-phenyl]acrylamide; N-[4-(4-phenylpiperazine-1-sulfonyl)phenyl]acrylamide; N-[4-(4-pyridin-2-ylpiperazine-1-sulfonyl)phenyl]acrylamide; N-[4-(aminomethyl)benzyl]-3-(5-[[[[(E)-2-phenylethenyl]sulfonyl](pyridin-2-ylmethyl)amino]methyl]-1,2,4-oxadiazol-3-yl)benzamide; N-[4-(piperazine-1-sulfonyl)phenyl]acrylamide; N-[4-(pyrrolidine-1-sulfonyl)phenyl]acrylamide; N-[4-methanesulfonylphenyl]acrylamide; N-[4-methoxyphenyl]acrylamide; N-[4-nitrophenyl]acrylamide; N-[4-phenoxyphenyl]acrylamide; N-[4-toluyl]acrylamide; N-[4-trifluoromethylphenyl]acrylamide; N-[4-[4-(2-phenylcyclopropanecarbonyl)piperazine-1-sulfonyl]phenyl]acrylamide; N-[4-[4-(2-trifluoromethylphenyl)piperazine-1-sulfonyl]-phenyl]acrylamide; N-[4-[4-(3-methylpyridin-2-yl)piperazine-1-sulfonyl]phenyl]-acrylamide; N-[4-[4-(3-phenylpropionyl)piperazine-1-sulfonyl]phenyl]-acrylamide; N-[4-[4-(3-phenylpropyl)piperazine-1-sulfonyl]phenyl]-acrylamide; N-[4-[4-(3-trifluoromethylpyridin-2-yl)piperazine-1-sulfonyl]phenyl]acrylamide; N-[4-[4-(4,4-difluoropiperidine-1-carbonyl)piperazine-1-sulfonyl]phenyl]acrylamide; N-[4-[4-(4-phenylbutyl)piperazine-1-sulfonyl]phenyl]-acrylamide; N-[4-[4-(6-methylpyridin-2-yl)piperazine-1-sulfonyl]phenyl]-acrylamide; N-[4-[4-(6-trifluoromethylpyridin-3-yl)piperazine-1-sulfonyl]phenyl]acrylamide; N-[4-[4-(adamantane-1-carbonyl)piperazine-1-sulfonyl]-phenyl]acrylamide; N-[4-[4-(octahydroisoquinoline-2-carbonyl)piperazine-1-sulfonyl]phenyl]acrylamide; N-[4-[4-(octahydroquinoline-1-carbonyl)piperazine-1-sulfonyl]phenyl]acrylamide; N-[4-[4-(piperidine-1-carbonyl)piperazine-1-sulfonyl]-phenyl]acrylamide; N-[4-[4-(pyrrolidine-1-carbonyl)piperazine-1-sulfonyl]-phenyl]acrylamide; N-[5-(4-cyclopropanecarbonylpiperazine-1-sulfonyl)-pyridin-2-yl]acrylamide; N-[5-[4-(adamantane-1-carbonyl)piperazine-1-sulfonyl]-pyridin-2-yl]acrylamide; N-[5-[4-(adamantane-1-carbonyl)piperazine-1-sulfonyl]-pyrimidin-2-yl]acrylamide; N-{[(5S)-3-bromo-4,5-dihydro-1,2-oxazol-5-yl]methyl}-5-fluoro-Nalpha-[(quinolin-3-ylmethoxy)carbonyl]-L-tryptophanamide; pyrrolidine-1-carboxylic acid (4-acryloylaminophenyl)-amide; tert-butyl N6-acryloyl-N2-[(benzyloxy)carbonyl]-L-lysylglycinate; [(5R,8S)-8-{[(benzyloxy)carbonyl]amino}-5-(methoxycarbonyl)-2,7-dioxo-9-phenylnonyl](dimethyl)sulfonium bromide; [1-(4-acryloylaminobenzenesulfonyl)piperidin-4-ylmethyl]-carbamic acid benzyl ester; [1-(4-acryloylaminobenzenesulfonyl)piperidin-4-yl]-carbamic acid benzyl ester
Inhibitors (-): [2-[(4-acryloylaminobenzenesulfonyl)methylamino]ethyl]-methylcarbamic acid benzyl ester; [4-(4-acryloylpiperazine-1-sulfonyl)phenyl]carbamic acid benzyl ester; [4-[(4-aminophenyl)sulfonyl]piperazin-1-yl](cyclopropyl)methanone